MNXR174298: chondroitinsulfatase

Reaction: CHONDROITIN-4-SULFATE (MNXM499432) + H2O (WATER) = sulfate (MNXM58) + Chondroitin-N-acetyl-galactosamines (MNXM738279)
Not balanced or not checked.
Compounds:
- CHONDROITIN-4-SULFATE (MNXM499432; seedM:cpd22521), C54H78N3O50S2*3, charge -4, SMILES [*][NH2+][C@@H](CO[C@@H]1OC[C@@H](O[C@@H]2O[C@H](CO)[C@H](O)[C@H](O[C@@H]3O[C@H](CO)[C@H](O)[C@H](O[C@@H]4O[C@H](C(=O)[O-])[C@@H](O[C@@H]5O[C@H](CO)[C@H](OS(=O)(=O)[O-])[C@H](O[C@@H]6O[C@H](C(=O)[O-])[C@@H](O[C@@H]7O[C@H](CO)[C@H](OS(=O)(=O)[O-])[C@H](OC8O[C@H](C(=O)[O-])[C@@H](O[*])[C@H](O)[C@H]8O)[C@H]7NC(C)=O)[C@H](O)[C@H]6O)[C@H]5NC(C)=O)[C@H](O)[C@H]4O)[C@H]3O)[C@H]2O)[C@H](O)[C@H]1O)C([*])=O
- H2O (WATER; mnx:WATER), H2O, charge 0, SMILES [H]O[H]
- sulfate (MNXM58; chebi:16189), O4S, charge -2, SMILES O=S(=O)([O-])[O-]
- Chondroitin-N-acetyl-galactosamines (MNXM738279; seedM:cpd26718), C48H73N3O38*3, charge -1, SMILES [*][NH2+][C@@H](CO[C@@H]1OC[C@@H](O[C@@H]2O[C@H](CO)[C@H](O)[C@H](O[C@@H]3O[C@H](CO)[C@H](O)[C@H](O[C@@H]4O[C@H](C(=O)[O-])[C@@H](O[C@@H]5O[C@H](CO)[C@H](O)[C@H](O[C@@H]6O[C@H](C(=O)[O-])[C@@H](O[C@@H]7O[C@H](CO)[C@H](O)[C@H](O[*])[C@H]7NC(C)=O)[C@H](O)[C@H]6O)[C@H]5NC(C)=O)[C@H](O)[C@H]4O)[C@H]3O)[C@H]2O)[C@H](O)[C@H]1O)C([*])=O
EC numbers: 3.1.6.12 (N-acetylgalactosamine-4-sulfatase)

The same reaction in each source database:
- ModelSEED rxn17879 (chondroitinsulfatase; 3.1.6.12-RXN.c; N-acetyl-D-galactosamine-4-sulfate 4-sulfohydrolase; N-acetylgalactosamine 4-sulfate sulfohydrolase; N-acetylgalactosamine-4-sulfatase; acetylgalactosamine 4-sulfatase; arylsulfatase B; chondroitinase): H2O + CHONDROITIN-4-SULFATE = Sulfate + H+ + Chondroitin-N-acetyl-galactosamines
- ModelSEED rxn17880 (chondroitinsulfatase; 3.1.6.12-RXN.l; N-acetyl-D-galactosamine-4-sulfate 4-sulfohydrolase; N-acetylgalactosamine 4-sulfate sulfohydrolase; N-acetylgalactosamine-4-sulfatase; acetylgalactosamine 4-sulfatase; arylsulfatase B; chondroitinase): H2O + CHONDROITIN-4-SULFATE = Sulfate + H+ + Chondroitin-N-acetyl-galactosamines
